Reaction: O2 + 5-Fluorotryptophan <-> 5-Fluoro-N-formylkynurenine (SABIO-RK)

Homo sapiens: tryptophan 2,3-dioxygenase (EC 1.13.11.11), TDO2 (P48775). Source: A kinetic, spectroscopic, and redox study of human tryptophan 2,3-dioxygenase (PMID 18370401).
  - O2 + 5-Fluorotryptophan => 5-Fluoro-N-formylkynurenine; cofactor Heme; rate law Michaelis-Menten; recombinant; pH 8, 25 °C; kcat 0.18 ± 0.004 s^-1, Km(5-Fluorotryptophan) 0.00036 ± 2.8e-05 M
Homo sapiens: indoleamine 2,3-dioxygenase (EC 1.13.11.52), IDO1 (P14902). Source: A kinetic, spectroscopic, and redox study of human tryptophan 2,3-dioxygenase (PMID 18370401).
  - O2 + 5-Fluorotryptophan => 5-Fluoro-N-formylkynurenine; cofactor Heme; rate law Michaelis-Menten; recombinant; pH 8, 25 °C; Km(5-Fluorotryptophan) 6e-06 ± 8e-07 M, kcat 0.76 ± 0.01 s^-1
Homo sapiens: indoleamine 2,3-dioxygenase (EC 1.13.11.52), IDO2 (Q6ZQW0). Source: Human indoleamine 2,3-dioxygenase-2 has substrate specificity and inhibition characteristics distinct from those of indoleamine 2,3-dioxygenase-1 (PMID 24875753).
  - 5-Fluorotryptophan + O2 => 5-Fluoro-N-formylkynurenine; tissue liver; cofactor Heme; rate law Michaelis-Menten; recombinant; pH 7.5, 25 °C; Km(5-Fluorotryptophan) 0.001768 ± 0.000161 M, kcat/Km(5-Fluorotryptophan) 28 M^-1 s^-1, concentration(unknown compound) 4e-07 to 2e-06 M, kcat 0.049 ± 0.002 s^-1, concentration(5-Fluorotryptophan) 0.0001 to 0.025 M
Xanthomonas campestris: tryptophan 2,3-dioxygenase (EC 1.13.11.11).
  - 5-Fluorotryptophan + O2 => 5-Fluoro-N-formylkynurenine; rate law Michaelis-Menten; recombinant; pH 7.5, 25 °C; kcat 2.4 ± 0.1 s^-1, concentration(5-Fluorotryptophan) 0 to 0.015 M, Km(5-Fluorotryptophan) 0.0001 ± 6e-06 M